Organism: Francisella tularensis subsp. holarctica (strain OSU18)

Sub-pathway: malonyl-CoA from acetyl-CoA
Step 1 of 1: Acetyl-coenzyme A carboxylase carboxyl transferase subunit alpha, gene accA (FTH_0295), UniProt Q0BNM6, EC 2.1.3.15
  N(6)-carboxybiotinyl-L-lysyl-[protein] + acetyl-CoA = N(6)-biotinyl-L-lysyl-[protein] + malonyl-CoA [RHEA:54728]
  Location: Cytoplasm
  Function: Component of the acetyl coenzyme A carboxylase (ACC) complex. First, biotin carboxylase catalyzes the carboxylation of biotin on its carrier protein (BCCP) and then the CO(2) group is transferred by the carboxyltransferase to acetyl-CoA to form malonyl-CoA.
  Evidence for the pathway: by sequence model

Pathway: malonyl-CoA biosynthesis (lipid metabolism) in Francisella tularensis subsp. holarctica (strain OSU18).
